Pathway: urea degradation
Organism: Blochmanniella floridana

Class: Nitrogen metabolism

Sub-pathway: CO(2) and NH(3) from urea (urease route)
Step 1 of 1: Urease subunit gamma, gene ureA (Bfl525), UniProt Q7VRS4, EC 3.5.1.5
  urea + 2 H2O + H(+) = hydrogencarbonate + 2 NH4(+) [RHEA:20557]
  Location: Cytoplasm
  Evidence for the pathway: by sequence model
Step 1 of 1: Urease subunit beta, gene ureB (Bfl524), UniProt Q7VRS5, EC 3.5.1.5
  urea + 2 H2O + H(+) = hydrogencarbonate + 2 NH4(+) [RHEA:20557]
  Location: Cytoplasm
  Evidence for the pathway: by sequence model
Step 1 of 1: Urease subunit alpha, gene ureC (Bfl523), UniProt Q7VRS6, EC 3.5.1.5
  urea + 2 H2O + H(+) = hydrogencarbonate + 2 NH4(+) [RHEA:20557]
  Cofactors: Ni cation
  Location: Cytoplasm
  Evidence for the pathway: by sequence model
